Organism: Homo sapiens

Complexes listed under this subunit:
1. [this subunit] x2 [PDB; PDB:2vzc]

Subunit: PARVA